MED27 (Homo sapiens): relations recorded in Comparative Toxicogenomics Database
Pathway Commons computed the links between genes from records about chemicals. Many just mean that two genes share a chemical or a treatment in the cited papers.

MED27 is affected by 2-methylcholine [PMID 21179406]; 5-aza-2'-deoxycytidine [PMID 23300844]; Arsenic [PMID 32525701]; CGP 52608 [PMID 28238834]; N(alpha)-methyl-L-tryptophan [PMID 31054353]; Resveratrol [PMID 23557933]; Vitamin E [PMID 19244175]; aflatoxin B1 [PMID 30157460]; atrazine [PMID 22378314]; benzo[a]pyrene [PMID 20064835, 20106945, 21632981, 22316170, 30157460]; benzo[a]pyrene diol epoxide I [PMID 19150397]; benzo[e]pyrene [PMID 30157460]; bisphenol A [PMID 29718440, 31601247, 33376534]; cisplatin [PMID 19561079, 21858171, 23300844, 27392435, 27594783]; diazinon [PMID 22964155]; dicrotophos [PMID 28302478]; lead(0) [PMID 28903495]; methapyrilene [PMID 30157460]; piroxicam [PMID 21858171]; sodium arsenite [PMID 34032870].
MED27 is in a complex with RORA.